An enzyme

Reaction:
CDP-diacylglycerol + L-serine = CMP + (3-sn-phosphatidyl)-L-serine

Reactions in KEGG:
CDP-diacylglycerol + L-Serine <=> CMP + Phosphatidylserine (R01800)

Substrates:
CDP-diacylglycerol; L-serine

Products:
CMP; (3-sn-phosphatidyl)-L-serine

Pathways:
Glycine, serine and threonine metabolism (map00260)
Glycerophospholipid metabolism (map00564)
Metabolic pathways (map01100)
Biosynthesis of secondary metabolites (map01110)

The enzyme described above: CDP-diacylglycerol---serine O-phosphatidyltransferase
EC 2.7.8.8
Class: Transferases > Transferring phosphorus-containing groups > Transferases for other substituted phosphate groups
Systematic name: CDP-diacylglycerol:L-serine 3-sn-phosphatidyltransferase
Also called: phosphatidylserine synthase; CDPdiglyceride-serine O-phosphatidyltransferase; PS synthase; cytidine 5'-diphospho-1,2-diacyl-sn-glycerol (CDPdiglyceride):L-serine O-phosphatidyltransferase; phosphatidylserine synthetase; CDP-diacylglycerol-L-serine O-phosphatidyltransferase; cytidine diphosphoglyceride-serine O-phosphatidyltransferase; CDP-diglyceride-L-serine phosphatidyltransferase; CDP-diglyceride:serine phosphatidyltransferase; cytidine 5'-diphospho-1,2-diacyl-sn-glycerol:L-serine O-phosphatidyltransferase; CDP-diacylglycerol:L-serine 3-O-phosphatidyltransferase

Orthologs:
CDP-diacylglycerol---serine O-phosphatidyltransferase (pssA, K00998): E. coli pssA
CDP-diacylglycerol---serine O-phosphatidyltransferase (CHO1, pssA, K17103): budding yeast CHO1

History:
EC 2.7.8.8 created 1972, modified 1976

References:
Larson TJ and Dowhan W. Ribosomal-associated phosphatidylserine synthetase from Escherichia coli: purification by substrate-specific elution from phosphocellulose using cytidine 5'-diphospho-1,2-diacyl-sn-glycerol. Biochemistry 15:5212-8 (1976) PMID:187212
Raetz CR and Kennedy EP. Partial purification and properties of phosphatidylserine synthetase from Escherichia coli. J Biol Chem 249:5083-45 (1974) PMID:4604873
